Kinetic measurements of one enzymatic reaction
Abax parallelepipedus: DNA-directed DNA polymerase (EC 2.7.7.7). Source: Structural determinants in human DNA polymerase gamma account for mitochondrial toxicity from nucleoside analogs (PMID 12742017).
  forward direction; recombinant; pH 7.5, 37 °C; Km(Carbocyclic 2',3'-didehydro-2',3'-dideoxyguanosine-triphosphate) 4.3e-06 M, concentration(Carbocyclic 2',3'-didehydro-2',3'-dideoxyguanosine-triphosphate) 1e-09 to 0.003 M, concentration(unknown compound) 0.00014 mg/ml, kcat 0.004 s^-1
Homo sapiens: DNA-directed DNA polymerase (EC 2.7.7.7). Source: Structural determinants in human DNA polymerase gamma account for mitochondrial toxicity from nucleoside analogs (PMID 12742017).
  forward direction
  values for mutant Y951A, pH 7.5, 37.0 °C: Km(Carbocyclic 2',3'-didehydro-2',3'-dideoxyguanosine-triphosphate) 0.00021 M, kcat(Carbocyclic 2',3'-didehydro-2',3'-dideoxyguanosine-triphosphate) 5e-05 s^-1
  values for mutant Y955F, pH 7.5, 37.0 °C: Km(Carbocyclic 2',3'-didehydro-2',3'-dideoxyguanosine-triphosphate) 3.8e-06 M, kcat(Carbocyclic 2',3'-didehydro-2',3'-dideoxyguanosine-triphosphate) 0.003 s^-1
  values for mutant Y955A, pH 7.5, 37.0 °C: Km(Carbocyclic 2',3'-didehydro-2',3'-dideoxyguanosine-triphosphate) 4.5e-05 M, kcat(Carbocyclic 2',3'-didehydro-2',3'-dideoxyguanosine-triphosphate) 8.333e-05 s^-1

Reaction: DNA + Carbocyclic 2',3'-didehydro-2',3'-dideoxyguanosine-triphosphate <-> Diphosphate + DNA (SABIO-RK)